Type: protein
Organism: Homo sapiens

Curated causal relations that act on it:
1. CEBPD (CCAAT/enhancer-binding protein delta) increases the expression of [this protein] by transcriptional regulation (indirect).
  Evidence (PMID 23028973; Mus musculus, macrophage): CEBPD activated in macrophages played a functional role in promoting the tube formation of endothelial cells and the migration and proliferation of synoviocytes. In vivo DNA binding assays and reporter assays showed that CEBPD up-regulated CCL20, CXCL1, [this protein] and TNFAIP6 transcripts through direct binding to their promoter regions.
2. SATB1 (DNA-binding protein SATB1) represses the expression of [this protein] by transcriptional regulation (indirect).
  Evidence (PMID 17343824; Homo sapiens, K-562 cell): We found 59 up-regulated and 75 down-regulated genes in the K562-SATB1 cells that were not observed in the K562 cells. Partial genes that have special biological functions are listed in Table 1.

Regulated entity: IL23A
Identifier: Q9NPF7
Protein name: Interleukin-23 subunit alpha